Pathway figure: This graphic illustrating the role of the CXCL2/CXCR2/Jun signaling pathway in microglia-neuron crosstalk in SAE
Paper: Microglia-derived CXCL2 induced neuronal ferroptosis via CXCR2/Jun axis in sepsis-associated encephalopathy. Yu-Shen Yang, et al. Front Immunol. 2024;15(NA). PMC11922731, F8
Possible Homo sapiens genes, matched automatically to the figure's text: CXCL2, CXCR2, TFRC, PTGS2, JUN

Caption: This graphic illustrating the role of the CXCL2/CXCR2/Jun signaling pathway in microglia-neuron crosstalk in SAE. Sepsis promoted the activation of microglia, which expresses and secreted a large amount of CXCL2. CXCL2 induced neuronal ferroptosis by activating the CXCR2/Jun signaling axis of hippocampus neurons, thus aggravates cognitive impairment in SAE
